Complex: Itga5-Itgb1-Fn1-Sfrp2 complex
Species: Canis lupus familiaris
Database: CORUM
Functions: regulation of programmed cell death
Purification: coimmunoprecipitation
Reference: PMID 14709558

Subunits (4):
- FN1 (fibronectin 1): Fibronectin
- ITGA5 (integrin subunit alpha 5): Integrin subunit alpha 5
- ITGB1 (integrin subunit beta 1): Integrin beta
- SFRP2 (secreted frizzled related protein 2): Secreted frizzled-related protein 2
